# S-adenosyl-L-methionine:demethylspheroidene O-methyltransferase
KEGG reaction R07535

Equation
Demethylspheroidene + S-Adenosyl-L-methionine <=> Spheroidene + S-Adenosyl-L-homocysteine

Compounds
* S-Adenosyl-L-methionine (C00019, C15H22N6O5S)
* S-Adenosyl-L-homocysteine (C00021, C14H20N6O5S)
* Demethylspheroidene (C15898, C40H58O)
* Spheroidene (C15900, C41H60O)

Substrate-product pairs
* S-Adenosyl-L-methionine / S-Adenosyl-L-homocysteine (RC00003)
* Demethylspheroidene / Spheroidene (RC02082)

Pathways
* Carotenoid biosynthesis (map00906)
* Metabolic pathways (map01100)
* Biosynthesis of secondary metabolites (map01110)

Enzymes
* demethylspheroidene O-methyltransferase (EC 2.1.1.210)

Orthologs
* demethylspheroidene O-methyltransferase (crtF, K09846)

Cross-references
* RHEA: 30906

References
* Lang HP et al. Complete DNA sequence, specific Tn5 insertion map, and gene assignment of the carotenoid biosynthesis pathway of Rhodobacter sphaeroides. J Bacteriol 177:2064-73 (1995) PMID:7721699
* Pinta V et al. Characterization of unusual hydroxy- and ketocarotenoids in Rubrivivax gelatinosus: involvement of enzyme CrtF or CrtA. Arch Microbiol 179:354-62 (2003) PMID:12664193
